Pathway figure: Synthesis of the 1,2,4-triazole series (14) in an analogous fashion was unsuccessful in which the side chain nucleophilic addition to the corresponding methyl ester failed to afford product
Paper: PMC2556205
